The Helical Folded Na+ NanoPore (HFS-NP) Family (TC 1.D.306)

Transporter Classification Database family. Class 1: Channels/Pores; subclass 1.D: Non-Ribosomally Synthesized Channels.

The Helical Folded Na+ NanoPore (HFS-NP) Family Zhang et al. 2024 designed and synthesized a series of helically folded nanopores by employing a quinoline-oxadiazole structural sequence to finely replicate the pentahydrate structure of sodium ions Tthese nanopores are capable of achieving sodium transmembrane permeation with ion selectivity at the level of natural sodium channels, as observed in rationally designed nanopores with a Na+/K+ ion selectivity ratio of up to 20.4. Slight structural variations in nanopore structures can switch ion transport modes between the channel and carrier. Compared to the carrier mode, the channel mode not only transports ions faster but also has higher ion selectivity during transmembrane conduction, clearly illustrating that the trade-off phenomenon between ion selectivity and transport activity does not occur between the two transport modes of channel and carrier. Zhang et al. 2024 also found that the spatial position and numbers of coordination sites are crucial for the sodium ion selectivity. Carrier M1 reported in this work is totally superior to the commercial Na+ carrier ETH2120, especially in terms of Na+/K+ ion selectivity, thus being a potentially practical Na+ carrier. This study provides a new paradigm on the rational design of sodium-specific synthetic nanopores, which will open up the possibility for the application of artificial sodium-specific transmembrane permeation in biomedicine and disease treatment (Zhang et al. 2024).